Text mining of the figure suggests these Homo sapiens genes: LDHA, PHGDH, IDH2
Text mining of the figure suggests these Mus musculus genes: Ldha, Phgdh, fa, Idh2

Caption: Schematic diagram of metabolic networks placing mitochondria at the center of anabolic and bioenergetics pathways in cancer cells. Anabolic pathways are responsible for the production of macromolecules used for growth and proliferation of cancer cells. Red lines indicate glycolysis: multisteps conversion of glucose to pyruvate and pyruvate to lactate allowing the flux of glucose intermediates to fulfill anabolic pathways such as the pentose phosphate pathway and the PHGDH/serine pathway for nucleotides, lipids, and AA biosynthesis (see text for details). The decoupling of glycolysis from mitochondria is also observed. Mitochondria participate in ATP production through oxidation of alternative substrates such as glutamine or fatty acid (FA). Furthermore, mitochondria are also involved in anabolic pathways for producing building blocks (AA, lipids). Glutamine refills TCA intermediates (anaplerosis) and can feed the reverse TCA cycle for lipid synthesis (blue arrows) (see text for details).
Paper: Integration of Mitochondrial Targeting for Molecular Cancer Therapeutics. Philippe Marchetti, et al. Int J Cell Biol. 2015;2015:283145. PMC4680051, F2
Pathway figure: Metabolic networks placing mitochondria at the center of anabolic and bioenergetics pathways in cancer cells
